Galactomannan
KEGG compound C00883
Also called: Galactomannoglycan

## Properties
Formula: C18H32O16
Exact mass: 504.1690
Mol weight: 504.44

## Cross-references
PubChem: 4139
J-GLOBAL: J2.730.906B
